RHEA:83687: tobramycin + ATP = 4'-adenylyltobramycin + diphosphate

Left side:
- tobramycin [tobramycin(5+)]: CHEBI:73678; formula C18H42N5O9, charge 5; SMILES [NH3+]C[C@H]1O[C@H](O[C@H]2[C@H](O)[C@@H](O[C@H]3O[C@H](CO)[C@@H](O)[C@H]([NH3+])[C@H]3O)[C@H]([NH3+])C[C@@H]2[NH3+])[C@H]([NH3+])C[C@@H]1O
- ATP [ATP(4−)]: CHEBI:30616; formula C10H12N5O13P3, charge -4; SMILES Nc1ncnc2c1ncn2[C@@H]1O[C@H](COP(=O)([O-])OP(=O)([O-])OP(=O)([O-])[O-])[C@@H](O)[C@H]1O
Right side:
- 4'-adenylyltobramycin [4'-adenylyltobramycin(4+)]: CHEBI:233205; formula C28H53N10O15P, charge 4; SMILES Nc1ncnc2c1ncn2[C@@H]1O[C@H](COP(=O)([O-])O[C@H]2C[C@@H]([NH3+])[C@@H](O[C@H]3[C@H](O)[C@@H](O[C@H]4O[C@H](CO)[C@@H](O)[C@H]([NH3+])[C@H]4O)[C@H]([NH3+])C[C@@H]3[NH3+])O[C@@H]2C[NH3+])[C@@H](O)[C@H]1O
- diphosphate [diphosphate(3−)]: CHEBI:33019; formula HO7P2, charge -3; SMILES O=P([O-])([O-])OP(=O)([O-])O
Reaction SMILES (left to right): [NH3+]C[C@H]1O[C@H](O[C@H]2[C@H](O)[C@@H](O[C@H]3O[C@H](CO)[C@@H](O)[C@H]([NH3+])[C@H]3O)[C@H]([NH3+])C[C@@H]2[NH3+])[C@H]([NH3+])C[C@@H]1O.NC1=NC=NC2=C1N=CN2[C@@H]1O[C@H](COP(=O)([O-])OP(=O)([O-])OP(=O)([O-])[O-])[C@@H](O)[C@H]1O>>NC1=NC=NC2=C1/N=C\N2[C@@H]1O[C@H](COP(=O)([O-])O[C@H]2C[C@@H]([NH3+])[C@@H](O[C@H]3[C@H](O)[C@@H](O[C@H]4O[C@H](CO)[C@@H](O)[C@H]([NH3+])[C@H]4O)[C@H]([NH3+])C[C@@H]3[NH3+])O[C@@H]2C[NH3+])[C@@H](O)[C@H]1O.O=P([O-])([O-])OP(=O)([O-])O
Status: approved, chemically balanced.

Enzymes curated in Swiss-Prot (2 proteins, 2 organisms):
- Staphylococcus aureus: knt, Aminoglycoside nucleotidyltransferase (4') (P05057; experimental; PMID:21040710)
- Bacillus sp: knt, Aminoglycoside nucleotidyltransferase (4') (P05058; by similarity)

Literature: PMID:21040710
